A lipid-related gene of Macaca mulatta (LIPID MAPS Proteome Database).

Similarity: Belongs to the short-chain dehydrogenases/reductases (SDR) family.
KEGG pathways: Metabolic pathways; Ovarian steroidogenesis; Steroid hormone biosynthesis
GO function: estradiol 17-beta-dehydrogenase activity (IEA)
GO process: estrogen biosynthetic process (IEA)
GO component: cytoplasm (IEA); nuclear membrane (IEA)
Domains: 17beta-dehydrogenase; Glucose/ribitol dehydrogenase; NAD(P)-binding domain; Short-chain dehydrogenase/reductase, conserved site; Short-chain dehydrogenase/reductase SDR

Name of this entry: HSD17B1, hydroxysteroid (17-beta) dehydrogenase 1 (Macaca mulatta).